Cyanamide: biotransformation pathway (enviPath, EAWAG-BBD)

Cyanamide in aqueous solution is used as a fertilizer in agriculture. It provides ammonia to the soil by its metabolic conversion. It also has the additional advantage of acting as an effective herbicide. Chemically, cyanamide belongs to the class of nitriles. Enzymes that hydrate the nitrile group to the corresponding amide, nitrile hydratases, are frequently found in bacteria. Enzymatic activity in extracts of a soil fungus, Myrothecium verrucaria, hydrates the nitrile group of cyanamide with formation of urea ([http://www.ncbi.nlm.nih.gov/pubmed/2034671|Maier-Greiner et al., 1991]).